Tetrahydrofolate interconversion in Vibrio campbellii (strain ATCC BAA-1116)

Class: One-carbon metabolism

Member: Formate--tetrahydrofolate ligase, gene fhs (VIBHAR_05943), UniProt A7N5E9, EC 6.3.4.3
  (6S)-5,6,7,8-tetrahydrofolate + formate + ATP = (6R)-10-formyltetrahydrofolate + ADP + phosphate [RHEA:20221]
  Evidence for the pathway: by sequence model
Member: Bifunctional protein FolD, gene folD (VIBHAR_01391), UniProt A7MT09, EC 1.5.1.5, 3.5.4.9
  (6R)-5,10-methylene-5,6,7,8-tetrahydrofolate + NADP(+) = (6R)-5,10-methenyltetrahydrofolate + NADPH [RHEA:22812]
  (6R)-5,10-methenyltetrahydrofolate + H2O = (6R)-10-formyltetrahydrofolate + H(+) [RHEA:23700]
  Function: Catalyzes the oxidation of 5,10-methylenetetrahydrofolate to 5,10-methenyltetrahydrofolate and then the hydrolysis of 5,10-methenyltetrahydrofolate to 10-formyltetrahydrofolate.
  Evidence for the pathway: by sequence model
